# (13Z,16Z)-Docosadienoic acid
KEGG compound C16533
Also called: (13Z,16Z)-Docosa-13,16-dienoic acid; 13Z,16Z-Docosadienoic acid

## Properties
* Formula: C22H40O2
* Exact mass: 336.3028
* Mol weight: 336.55

## Reactions
* (13Z,16Z)-Docosadienoyl-CoA + H2O <=> CoA + (13Z,16Z)-Docosadienoic acid (R08273, EC 3.1.2.-)

## Pathways
* Biosynthesis of unsaturated fatty acids (map01040)

## Classification
* Compounds with biological roles > Lipids > Fatty acids > Unsaturated fatty acids
* Lipids > FA  Fatty acyls > FA01 Fatty Acids and Conjugates > FA0103 Unsaturated fatty acids > Polyunsaturated fatty acids
* Lipids > FA  Fatty acyls > FA04 Docosanoids > FA0400 Other Docosanoids

## Cross-references
* PubChem: 51090862
* LIPIDMAPS: LMFA01030405
* NIKKAJI: J1.720.804G
